Metabolic Profiling and Free-Radical Scavenging Activities in Mycelia
NMR and GC-MS Based Metabolic Profiling and Free-Radical Scavenging Activities of Cordyceps pruinosa Mycelia Cultivated under Different Media and Light Conditions. Taek-Joo Oh, et al. PLoS One. 2014;9(3):e90823. PMC3946585, F4

This was modified from pathways presented in KEGG database (http://www.genome.jp/kegg/). ANOVA was performed to assess the statistical significance of differences between samples (p<0.05). Data are mean values with error bars representing standard deviation values. Different letters in bars represent the difference of statistical significance of metabolites levels. The superscript numbers in compounds represent analysis methods. 1: NMR analysis of D2O extracts, 2: GC-MS analysis of 70% methanol extracts, 3: GC-MS analysis of n-hexane extracts.
